Causal activity model. Organism: Danio rerio.

1. activity of psap [mutant phenotype: PMID 37183607]
   is causally upstream of or within sphingolipid metabolic process [mutant phenotype: PMID 37183607]

Gene products: psap

Model: sphingolipid metabolic process enabled by psap Drer